Glycosaminoglycan degradation (KEGG pathway; reactions matched in BKMS-react)

- heparan-alpha-glucosaminide N-acetyltransferase (EC 2.3.1.78) [Homo sapiens HGSNAT; Mus musculus Hgsnat]: Acetyl-CoA + alpha-D-GlcN-(1->4)-beta-D-GlcA2S-(1->4)-alpha-D-GlcNAc6S-(1->4)-D-GlcA <=> CoA + alpha-D-GlcNAc-(1->4)-beta-D-GlcA2S-(1->4)-alpha-D-GlcNAc6S-(1->4)-D-GlcA
   note: natural substrates
   ids: KEGG R07815
- alpha-N-acetylglucosaminidase (EC 3.2.1.50) [Homo sapiens NAGLU; Arabidopsis thaliana NAGLU]: alpha-D-GlcNAc-(1->4)-beta-D-GlcA2S-(1->4)-alpha-D-GlcNAc6S-(1->4)-D-GlcA + H2O <=> beta-D-GlcA2S-(1->4)-alpha-D-GlcNAc6S-(1->4)-D-GlcA + N-Acetyl-D-glucosamine
   note: natural substrates
   ids: KEGG R07816
- glucuronate-2-sulfatase (EC 3.1.6.18) [Homo sapiens ARSK; Mus musculus Arsk]: beta-D-GlcA2S-(1->4)-alpha-D-GlcNAc6S-(1->4)-D-GlcA + H2O <=> beta-D-GlcA-(1->4)-alpha-D-GlcNAc6S-(1->4)-D-GlcA + Sulfate
   note: natural substrates
   ids: KEGG R07817
- beta-glucuronidase (EC 3.2.1.31) [Homo sapiens GUSB, KL; Mus musculus Gusb, Kl; Escherichia coli K-12 uidA]: beta-D-GlcA-(1->4)-alpha-D-GlcNAc6S-(1->4)-D-GlcA + H2O <=> alpha-D-GlcNAc6S-(1->4)-D-GlcA + D-Glucuronate
   note: natural substrates
   ids: KEGG R07818
- N-acetylglucosamine-6-sulfatase (EC 3.1.6.14) [Homo sapiens GNS, SULF1, SULF2; Mus musculus Gns, Sulf1, Sulf2]: alpha-D-GlcNAc6S-(1->4)-D-GlcA + H2O <=> alpha-D-GlcNAc-(1->4)-D-GlcA + Sulfate
   note: natural substrates
   ids: KEGG R07819
- keratan-sulfate endo-1,4-beta-galactosidase (EC 3.2.1.103): Keratan sulfate + H2O <=> Keratan sulfate + beta-D-Gal6S-(1->4)-beta-D-GlcNAc6S-(1->3)-beta-D-Gal-(1->4)-D-GlcNAc-6-S
   note: natural substrates
   ids: KEGG R07805
- N-acetylgalactosamine-6-sulfatase (EC 3.1.6.4) [Homo sapiens GALNS; Mus musculus Galns]: beta-D-Gal6S-(1->4)-beta-D-GlcNAc6S-(1->3)-beta-D-Gal-(1->4)-D-GlcNAc-6-S + H2O <=> beta-D-Gal-(1->4)-beta-D-GlcNAc6S-(1->3)-beta-D-Gal-(1->4)-D-GlcNAc-6-S + Sulfate
   note: natural substrates
   ids: KEGG R07806
- beta-galactosidase (EC 3.2.1.23) [Homo sapiens GLB1, GLB1L, GLB1L2, GLB1L3; Mus musculus Glb1, Glb1l, Glb1l2, Glb1l3; Escherichia coli K-12 ebgA, lacZ; Arabidopsis thaliana BGAL10, BGAL11, BGAL12, BGAL13, BGAL14, BGAL15, BGAL16, BGAL17, BGAL1, BGAL2, BGAL3, BGAL4; Bacillus subtilis subsp. subtilis str. 168 yesZ, ganA]: beta-D-Gal-(1->4)-beta-D-GlcNAc6S-(1->3)-beta-D-Gal-(1->4)-D-GlcNAc-6-S + H2O <=> beta-D-GlcNAc6S-(1->3)-beta-D-Gal-(1->4)-D-GlcNAc-6-S + D-Galactose
   note: natural substrates
   ids: KEGG R07807
- N-acetylglucosamine-6-sulfatase (EC 3.1.6.14) [Homo sapiens GNS, SULF1, SULF2; Mus musculus Gns, Sulf1, Sulf2]: beta-D-GlcNAc6S-(1->3)-beta-D-Gal-(1->4)-D-GlcNAc-6-S + H2O <=> beta-D-GlcNAc-(1->3)-beta-D-Gal-(1->4)-D-GlcNAc-6-S + Sulfate
   note: natural substrates
   ids: KEGG R07808
- beta-N-acetylhexosaminidase (EC 3.2.1.52) [Homo sapiens HEXA, HEXB, HEXD; Mus musculus Chil3, Hexa, Hexb, Hexd; Escherichia coli K-12 nagZ; Arabidopsis thaliana HEXO1, HEXO2, HEXO3; Bacillus subtilis subsp. subtilis str. 168 nagZ]: beta-D-GlcNAc-(1->3)-beta-D-Gal-(1->4)-D-GlcNAc-6-S + H2O <=> beta-D-Gal-(1->4)-D-GlcNAc-6-S + N-Acetyl-D-glucosamine
   note: natural substrates
   ids: KEGG R07809
- beta-N-acetylhexosaminidase (EC 3.2.1.52) [Homo sapiens HEXA, HEXB, HEXD; Mus musculus Chil3, Hexa, Hexb, Hexd; Escherichia coli K-12 nagZ; Arabidopsis thaliana HEXO1, HEXO2, HEXO3; Bacillus subtilis subsp. subtilis str. 168 nagZ]: beta-D-GlcNAc6S-(1->3)-beta-D-Gal-(1->4)-D-GlcNAc-6-S + H2O <=> beta-D-Gal-(1->4)-D-GlcNAc-6-S + N-Acetyl-D-glucosamine 6-sulfate
   note: natural substrates
   ids: KEGG R07810
-  (EC 3.2.1); heparanase (EC 3.2.1.166) [Homo sapiens HPSE; Mus musculus Hpse]: Heparan sulfate + H2O <=> Heparan sulfate + alpha-L-IdoA2S-(1->4)-alpha-D-GlcN2S-(1->4)-beta-D-GlcA2S-(1->4)-alpha-D-GlcNAc6S-(1->4)-D-GlcA
   note: natural substrates
   ids: KEGG R07811
- iduronate-2-sulfatase (EC 3.1.6.13) [Homo sapiens IDS; Mus musculus Ids]: alpha-L-IdoA2S-(1->4)-alpha-D-GlcN2S-(1->4)-beta-D-GlcA2S-(1->4)-alpha-D-GlcNAc6S-(1->4)-D-GlcA + H2O <=> alpha-L-IdoA-(1->4)-alpha-D-GlcN2S-(1->4)-beta-D-GlcA2S-(1->4)-alpha-D-GlcNAc6S-(1->4)-D-GlcA + Sulfate
   note: natural substrates
   ids: KEGG R07812
- L-iduronidase (EC 3.2.1.76) [Homo sapiens IDUA; Mus musculus Idua]: alpha-L-IdoA-(1->4)-alpha-D-GlcN2S-(1->4)-beta-D-GlcA2S-(1->4)-alpha-D-GlcNAc6S-(1->4)-D-GlcA + H2O <=> alpha-D-GlcN2S-(1->4)-beta-D-GlcA2S-(1->4)-alpha-D-GlcNAc6S-(1->4)-D-GlcA + L-Iduronic acid
   note: natural substrates
   ids: KEGG R07813
- N-sulfoglucosamine sulfohydrolase (EC 3.10.1.1) [Homo sapiens SGSH]: alpha-D-GlcN2S-(1->4)-beta-D-GlcA2S-(1->4)-alpha-D-GlcNAc6S-(1->4)-D-GlcA + H2O <=> alpha-D-GlcN-(1->4)-beta-D-GlcA2S-(1->4)-alpha-D-GlcNAc6S-(1->4)-D-GlcA + Sulfate
   note: natural substrates
   ids: KEGG R07814
-  (EC 3.2): Dermatan sulfate + H2O <=> Dermatan sulfate + alpha-L-IdoA2S-(1->3)-beta-D-GalNAc4S-(1->4)-beta-D-GlcA-(1->3)-D-GalNAc-4-S
   note: natural substrates
   ids: KEGG R07820
- iduronate-2-sulfatase (EC 3.1.6.13) [Homo sapiens IDS; Mus musculus Ids]: alpha-L-IdoA2S-(1->3)-beta-D-GalNAc4S-(1->4)-beta-D-GlcA-(1->3)-D-GalNAc-4-S + H2O <=> alpha-L-IdoA-(1->3)-beta-D-GalNAc4S-(1->4)-beta-D-GlcA-(1->3)-D-GalNAc-4-S + Sulfate
   note: natural substrates
   ids: KEGG R07821
- L-iduronidase (EC 3.2.1.76) [Homo sapiens IDUA; Mus musculus Idua]: alpha-L-IdoA-(1->3)-beta-D-GalNAc4S-(1->4)-beta-D-GlcA-(1->3)-D-GalNAc-4-S + H2O <=> beta-D-GalNAc4S-(1->4)-beta-D-GlcA-(1->3)-D-GalNAc-4-S + L-Iduronic acid
   note: natural substrates
   ids: KEGG R07822
- N-acetylgalactosamine-4-sulfatase (EC 3.1.6.12) [Homo sapiens ARSB; Mus musculus Arsb]: beta-D-GalNAc4S-(1->4)-beta-D-GlcA-(1->3)-D-GalNAc-4-S + H2O <=> beta-D-GalNAc-(1->4)-beta-D-GlcA-(1->3)-D-GalNAc-4-S + Sulfate
   note: natural substrates
   ids: KEGG R07823
- hyaluronoglucosaminidase (EC 3.2.1.35) [Homo sapiens CEMIP2, CEMIP, HYAL1, HYAL2, HYAL3, HYAL4, SPAM1; Mus musculus Cemip2, Cemip, Hyal1, Hyal2, Hyal3, Hyal4, Hyal5, Spam1]: beta-D-GalNAc-(1->4)-beta-D-GlcA-(1->3)-D-GalNAc-4-S + H2O <=> DWA-2 + N-Acetylgalactosamine
   note: natural substrates
   ids: KEGG R07824
- hyaluronoglucosaminidase (EC 3.2.1.35) [Homo sapiens CEMIP2, CEMIP, HYAL1, HYAL2, HYAL3, HYAL4, SPAM1; Mus musculus Cemip2, Cemip, Hyal1, Hyal2, Hyal3, Hyal4, Hyal5, Spam1]: beta-D-GalNAc4S-(1->4)-beta-D-GlcA-(1->3)-D-GalNAc-4-S + H2O <=> DWA-2 + N-Acetylgalactosamine 4-sulfate
   note: natural substrates
   ids: KEGG R07825
Gene names in square brackets are Swiss-Prot proteins with that EC number.